A compound

Properties:
Formula: C40H44N2O18
Exact mass: 840.2589
Mol weight: 840.78

Classification:
Lipids > PK  Polyketides > PK13 Aromatic polyketides > PK1312 Other aromatic polyketides

The compound described above: Pradimicin A
KEGG compound C06784

Cross-references:
CAS: 117704-65-1
PubChem: 9004
ChEBI: 8349
